Organism: Escherichia coli K-12 MG1655
Source: RegulonDB 14.5
Regulator type: transcription factor
Targets: 2 genes (2 activated, 0 repressed, 0 both)
Site symmetry: inverted-repeat

Regulated transcription units and genes:
- cyuPA: cyuP, L-cysteine importer; cyuA, L-cysteine desulfidase
    activator; strong evidence (binding of purified proteins; high-throughput genomic selex-chip evidence; gene expression analysis). PMID 27435271, 29529243

Regulon: DecR regulon
DecR was confirmed as a TF through an integrated workflow comprised of computational prediction, knowledge-based classification, and experimental validation of candidate TFs at the genome scale . DecR is a regulator with an important role in cysteine detoxification . The absence of decR increases the inhibitory effect on bacterial growth caused by cysteine . The presence of cysteine improves the interaction between DecR and the promoter region of the operon yhaOM, thereby causing activation . Compared to known global TFs, DecR exhibits some interesting regulatory features. First, it has more intragenic binding peaks and fewer peaks located within putative regulatory regions. Second, it has fewer binding peaks than global TFs, such as CRP, Lrp, Fnr, and ArcA. Third, it binds to more genes with putative functions. Finally, its expression level is lower relative to that of the majority of global TFs . DecR (YbaO) may have a role in Rob-mediated regulation .
Encoded by: decR
Also called: CyuR; DecR; YbaO
Active forms: DecR
